# whiA regulon

Organism: Mycobacterium tuberculosis H37Rv
Source: CoryneRegNet 7

Activated targets (2):
Operon starting at Rv1318c
  - Rv1320c, adenylate cyclase: site TCAGGTTCGCCGTCATG, experimental (Minch et al. 2015), PMID 25581030
- uvrD2 (Rv3198c), ATP-dependent DNA helicase UvrD: site TGAAGTTCGCCGACG, experimental (Minch et al. 2015), PMID 25581030

Repressed targets (8):
- Rv2118c, tRNA (adenine(58)-N(1))-methyltransferase: experimental (Minch et al. 2015), PMID 25581030
Operon starting at Rv2349c
  - plcB (Rv2350c), membrane-associated phospholipase B: site AACCACGCCGTC, experimental (Minch et al. 2015), PMID 25581030
- cfp2 (Rv2376c), low molecular weight antigen MTB12: experimental (Minch et al. 2015), PMID 25581030
- Rv3587c, membrane protein: site GTTGCGCCGTCG, experimental (Minch et al. 2015), PMID 25581030
- Rv3604c, transmembrane protein: site GTCAGCTGCGCCGT, experimental (Minch et al. 2015), PMID 25581030
Operon starting at Rv0153c
  - fadE2 (Rv0154c), acyl-CoA dehydrogenase FadE2: site GACAGATCCGCAGACG, experimental (Minch et al. 2015), PMID 25581030
- ispE (Rv1011), 4-diphosphocytidyl-2C-methyl-D-erythritol kinase: site GAGGTTCACCGA, experimental (Minch et al. 2015), PMID 25581030
- Rv1456c, antibiotic ABC transporter permease: site CGAAACTGCAACCA and CGAAACTGCAACCA, experimental (Minch et al. 2015), PMID 25581030

Regulator gene: Rv1423, transcriptional regulator WhiA
